Pathway figure: Central carbon metabolism and other relevant metabolic pathways identified in SAR11 genomes
Paper: Tuning fresh: radiation through rewiring of central metabolism in streamlined bacteria. Alexander Eiler, et al. ISME J. 2016 Aug;10(8):1902-1914. PMC5029164, F3

Caption: Central carbon metabolism and other relevant metabolic pathways identified in SAR11 genomes. Glycogenesis, TCA cycle and glyoxylate shunt are shown in the center of the plot with adjunction pathways to either side such as the pentose phosphate and ED pathway. The color of the arrows indicates genes encoded in at least one genome of each SAR11 subgroup (see legend for details). The presence and absence of genes was determined within the IMG system based on automated and manual annotations. Detailed results are in .
